Possible Homo sapiens genes, matched automatically to the figure's text: GC, ALCAM, AREG, BTC, MAPK14, EREG, MAPK1, MAPK3, PGR

Caption: The interactions occuring in the ovarian mural granulosa cells (GC) and cumulus cells (CC) after the administration of hCG for ovulation induction. The hypothetical figure is based on earlier literature [, , ]. LH will mainly act on the mural granulosa cells where it will induce the production of Egf like family members: Amphireguline (Areg), Betacelluline (Btc), Epireguline (Ereg). All can bind to the Egf receptor (Egfr) present in both GC and CC. Egfr stimulation involves the MEK1/2 and MAPK1/3 pathway and will induce Ptgs expression and therefore the production of Prostaglandin E2 (Pge2). Both prostaglandin and the Egf like family members are secreted by GC and can transduce the ovulatory response in the CC and also have an autocrine function in the CC. The ovulatory response will trigger the production of Hyaluronic acid synthetase 2 (Has2), Versican (Vcan) and activated leukocyte cell adhesion molecule (Alcam), genes occuring predominantly in the CC. The expression of Ptgs1 and Syndecan 4 (Sdc4) in GC or CC was not earlier documented so its involvement as represented here needs to be further documented
Paper: The cumulus cell gene expression profile of oocytes with different nuclear maturity and potential for blastocyst formation. Tom Adriaenssens, et al. J Assist Reprod Genet. 2011 Jan;28(1):31-40. PMC3045483, F1
Pathway figure: Interactions occuring in the ovarian mural granulosa cells (GC) and cumulus cells (CC) after the administration of hCG for ovulation induction
